Associative learning enabled by adgrl3.1 Drer
GO-CAM causal activity model. Organism: Danio rerio.

Activities:
1. activity of adgrl3.1 [PMID 39953207]
   is causally upstream of or within associative learning [PMID 39953207]

Gene products: adgrl3.1